Pathway figure: Summary of the significant differences in gene expression of the terpene biosynthesis in the leaves of two tomato cultivars
Paper: Tomato Cultivars Resistant or Susceptible to Spider Mites Differ in Their Biosynthesis and Metabolic Profile of the Monoterpenoid Pathway. Nati Weinblum, et al. Front Plant Sci. 2021;12:630155. PMC7952643, F7

Caption: Summary of the significant differences in gene expression of the terpene biosynthesis in the leaves of two tomato cultivars. Genes are shown in italics, red-colored expressed higher in the resistant cultivar (Ofir) than in the susceptible cultivar (Shiran). Volatiles with red background produced more in Ofir, and volatiles with blue background produced more in Shiran. Gene and volatiles identified in this work are shown in bold. CPT, cis-prenyltransferase; DMAPP, dimethylallyl diphosphate; E,E-FPP, trans-farnesyl diphosphate; FPPS, E,E-FPP synthase; GPP, geranyl diphosphate; GGPP, geranylgeranyl diphosphate; GGPPS, GGPP synthase; IPP, isopentenyl diphosphate; NPP, neryl diphosphate; NNPP, nerylneryl diphosphate; SSU, small subunit of GGPPS; TPS, terpene synthase; Z,Z-FPP, cis-farnesyl diphosphate.
